OptFlux repository model iNF518: GlycolysisGluconeogenesis
Organism: Lactococcus lactis
10 reactions and 13 genes.

1. fructose 1 phosphate kinase (F1PK)
   ATP + D Fructose 1 phosphate -> ADP + D Fructose 1 6 bisphosphate + H  (cytoplasm)
   Genes: llmg_1569

2. fructose bisphosphate aldolase (FBA), EC 4.1.2.13
   D Fructose 1 6 bisphosphate <-> Dihydroxyacetone_phosphate + Glyceraldehyde 3 phosphate  (cytoplasm)
   Genes: llmg_2167

3. triose phosphate isomerase (TPI), EC 5.3.1.1
   Dihydroxyacetone_phosphate <-> Glyceraldehyde 3 phosphate  (cytoplasm)
   Genes: llmg_1424

4. glyceraldehyde 3 phosphate dehydrogenase NAD (GAPD), EC 1.2.1.12, 1.2.1.59
   Glyceraldehyde 3 phosphate + NAD+ + Phosphate <-> 3 Phospho D glyceroyl phosphate + H + Nicotinamide adenine dinucleotide reduced  (cytoplasm)
   Genes: llmg_0530 or llmg_2539

5. phosphoglycerate kinase (PGK), EC 2.7.2.3
   3 Phospho D glyceroyl phosphate + ADP <-> 3 Phospho D glycerate + ATP  (cytoplasm)
   Genes: llmg_0253

6. phosphoglycerate mutase (PGM), EC 5.4.2.1, 5.4.2.11, 5.4.2.12
   3 Phospho D glycerate <-> D Glycerate 2 phosphate  (cytoplasm)
   Genes: llmg_0355 or llmg_1923 or llmg_1579

7. enolase (ENO), EC 4.2.1.11
   D Glycerate 2 phosphate <-> H2O + Phosphoenolpyruvate  (cytoplasm)
   Genes: llmg_0617

8. fructose bisphosphatase (FBP), EC 3.1.3.11
   D Fructose 1 6 bisphosphate + H2O -> D Fructose 6 phosphate + Phosphate  (cytoplasm)
   Genes: llmg_0264

9. phosphofructokinase (PFK), EC 2.7.1.11
   ATP + D Fructose 6 phosphate -> ADP + D Fructose 1 6 bisphosphate + H  (cytoplasm)
   Genes: llmg_1118

10. glucose 6 phosphate isomerase (PGI), EC 5.3.1.9
   D Glucose 6 phosphate <-> D Fructose 6 phosphate  (cytoplasm)
   Genes: llmg_2448